3-hydroxyisobutyryl-CoA hydrolase, mitochondrial (gene HIBCH, UniProt Q2HJ73, BMDBP00549)

Organism: Bos taurus
Type: enzyme
EC: 3.1.2.4
General function: Lipid transport and metabolism
Specific function: Hydrolyzes 3-hydroxyisobutyryl-CoA (HIBYL-CoA), a saline catabolite. Has high activity toward isobutyryl-CoA. Could be an isobutyryl-CoA dehydrogenase that functions in valine catabolism. Also hydrolyzes 3-hydroxypropanoyl-CoA (By similarity).

Reactions:
(S)-3-Hydroxyisobutyryl-CoA + Water => (S)-3-Hydroxyisobutyric acid + Coenzyme A
3-Hydroxypropionyl-CoA + Water <=> Hydroxypropionic acid + Coenzyme A

Pathways:
Amino-acid degradation; L-valine degradation; Propanoate Metabolism (SMP0087248); Valine, Leucine, and Isoleucine Degradation (SMP0087234)

Associated metabolites:
(S)-3-Hydroxyisobutyric acid; (S)-3-Hydroxyisobutyryl-CoA